# probable permease of ABC iron transporter (PA5216)

Organism: Pseudomonas aeruginosa PAO1
Location: Cytoplasmic Membrane
General function: transport

## Reactions
iron[periplasm] + H+[periplasm] => iron[cytosol] + H+[cytosol]

## Gene Ontology
Component: membrane
Process: transport